The Cerein (Cerein) Family (TC 1.C.102)
=======================================

Transporter Classification Database family. Class 1: Channels/Pores; subclass 1.C: Pore-Forming Toxins (Proteins and Peptides). Superfamily: Bacterial Bacteriocin (BB) Superfamily. 3 transport systems.

1.C.102.1.1  Cerein
Example: Cerein of Bacillus cereus (Q2MDB2) [Firmicutes]
Substrates: molecule
Protein: Q2MDB2 - Bacteriocin cerein 7B - Bacillus cereus - 2 TMS
PMIDs: 16451187
Pfam: PF10439

1.C.102.1.2  Bacteriocin class II with double-glycine leader peptide of 76 aas and 2 TM
Example: Bacteriocin of Streptococcus mutans [Firmicutes]
Substrates: molecule
Protein: C6SS71 - Putative uncharacterized protein - Streptococcus mutans serotype c (strain NN2025) - 2 TMS

1.C.102.1.3  Abp118 bacteriocin beta peptide (plasmid) of 68 aas and 1 TMS.
Example: Bacillati, Bacillota Abp118 of Ligilactobacillus salivarius
Substrates: molecule
Protein: WGC80590.1 - Ligilactobacillus salivarius